# Psychomotor Disorders
Organism: Homo sapiens
Source: DisGeNet, disease

Members (7):
- ABAT, CRH, ERCC6, FOLR1, MECP2, RPS6KA3, VDAC1